Phosphoglycerate kinase (gene PGK, UniProt A7ZEZ5, HMDBP13068)

Organism: Campylobacter concisus 13826
EC: 2.7.2.3
Domains: PGK (PF00162)

Pathways:
Biosynthesis of amino acids (map01230); Biosynthesis of secondary metabolites (map01110); Carbon metabolism (map01200); glycolysis; Glycolysis / Gluconeogenesis (map00010); Microbial metabolism in diverse environments (map01120)

Gene Ontology:
Biological process: glycolysis
Cellular component: cytoplasm
Molecular function: phosphoglycerate kinase activity; ATP binding